Transcriptional cascade regulating adipogenesis
Organism: Homo sapiens. WikiPathways WP4211.
Classified as: fat cell; signaling pathway pertinent to development

Peroxisome proliferator-activated receptor gamma (PPARG) lies at the core of the transcriptional cascade that regulates adipogenesis. The expression of PPARG is regulated by several pro-adipogenic (green) and anti-adipogenic (orange) factors. PPARG itself is activated by an as-yet-uncharacterized ligand. CCAAT-enhancer-binding protein alpha (C/EBPA) is regulated through a series of inhibitory protein–protein interactions. Some transcription-factor families have several members that participate in adipogenesis, such as the Krüppel-like factors (KLFs). Rosen et al. Figure 2a

Steps of the pathway (the order is not curated; it follows the arrows of the diagram):
1. KLF15 stimulates PPARG
2. PPARG stimulates Genes of terminal adipocyte differentiation
3. PPARG stimulates CEBPA
4. CEBPA stimulates PPARG
5. CEBPA stimulates Genes of terminal adipocyte differentiation
6. KLF2 -| PPARG
7. KLF5 stimulates PPARG
8. SREBF1 stimulates PPARG
9. CEBPG -| CEBPB
10. CEBPB is linked to CEBPD
11. DDIT3 -| CEBPB
12. EGR2 stimulates CEBPB
13. (CEBPD, CEBPB) stimulates PPARG
14. (CEBPD, CEBPB) stimulates CEBPA
15. GATA2:GATA3 complex -| PPARG
16. GATA2:GATA3 complex -| CEBPA

Gene products (13): GATA2, GATA3, CEBPA, CEBPG, KLF5, SREBF1, CEBPD, CEBPB, PPARG, KLF2, EGR2, DDIT3, KLF15

Diagram labels: Anti-adipogenic; Pro-adipogenic
References:
- Rosen ED et al. (2006) Adipocyte differentiation from the inside out. Nat Rev Mol Cell Biol. PMID 17139329